Reaction: NADP+ + D-Galactose <-> H+ + NADPH + D-Galactonate (SABIO-RK)

Sulfolobus solfataricus: glucose 1-dehydrogenase (EC 1.1.1.47), gdh (O93715). Source: Metabolic pathway promiscuity in the archaeon Sulfolobus solfataricus revealed by studies on glucose dehydrogenase and 2-keto-3-deoxygluconate aldolase (PMID 12824170).
  - D-Galactose + NADP+ => H+ + NADPH + D-Galactonate; recombinant; pH 7.5, 70 °C; concentration(NADP+) 0.001 M, kcat/Km(D-Galactose) 8.51e+04 M^-1 s^-1, Vmax 0.0009167 ± 1.667e-05 katal g^-1, Km(D-Galactose) 0.00044 ± 1e-05 M, kcat 37.4 s^-1
Sulfolobus solfataricus: glucose 1-dehydrogenase (EC 1.1.1.47), gdh (O93715). Source: The structural basis of substrate promiscuity in glucose dehydrogenase from the hyperthermophilic archaeon Sulfolobus solfataricus (PMID 16556607).
  - D-Galactose + NADP+ => NADPH + D-Galactonate + H+
  values for mutant T41A, pH 7.5, 70.0 °C: Km(D-Galactose) 0.109 M, kcat(D-Galactose) 22 s^-1, kcat/Km(D-Galactose) 200 M^-1 s^-1
  values for mutant T41V, pH 7.5, 70.0 °C: Km(D-Galactose) 0.175 M, kcat(D-Galactose) 7 s^-1, kcat/Km(D-Galactose) 40 M^-1 s^-1